CELF2 (CUGBP, Elav-like family member 2)
Signalling relations curated in SPIKE. Organism: Homo sapiens.

- Interacts with: APOBEC1 (IP) [PMID 16713569]; A1CF (IP) [PMID 16713569]; PCBP1 (IP) [PMID 16713569]; GRB2 [PMID 17474147]